PGR: innate immunity interactions
Curated in InnateDB. Organism: Homo sapiens.

Complex of 3 interactors (physical association). chromatin immunoprecipitation assay, epithelial cell, medullary breast carcinoma cell, PMID 25479686
EZH2 interacts with PGR (physical association). anti bait coimmunoprecipitation, epithelial cell, medullary breast carcinoma cell, PMID 25479686
GATA3 interacts with PGR (physical association). chromatin immunoprecipitation assay, epithelial cell, medullary breast carcinoma cell, PMID 25479686